Organism: Polaromonas sp. (strain JS666 / ATCC BAA-500)

Sub-pathway: N-formimidoyl-L-glutamate from L-histidine
Step 3 of 3: Imidazolonepropionase, gene hutI (Bpro_1035), UniProt Q12EQ4, EC 3.5.2.7
  4-imidazolone-5-propanoate + H2O = N-formimidoyl-L-glutamate [RHEA:23660]
  Cofactors: Zn(2+), Fe(3+)
  Location: Cytoplasm
  Function: Catalyzes the hydrolytic cleavage of the carbon-nitrogen bond in imidazolone-5-propanoate to yield N-formimidoyl-L-glutamate. It is the third step in the universal histidine degradation pathway.
  Evidence for the pathway: by sequence model

Pathway: L-histidine degradation into L-glutamate (amino-acid degradation) in Polaromonas sp. (strain JS666 / ATCC BAA-500).
